VEGF/VEGFR-mediated protection of cardiomyocytes from pressure stress and ischemia, and potential interactions of sunitinib and sorafenib
Mechanisms of cardiomyopathy associated with tyrosine kinase inhibitor cancer therapeutics. Ming Hui Chen, et al. Circulation. ;118(1):84-95. PMC2735334, Figure 5

Mechanisms of VEGF/VEGFR-mediated protection of cardiomyocytes from pressure stress and ischemia, and potential interactions of sunitinib and sorafenib. Hypertensive stress in the heart and the resulting relative ischemia/hypoxia of cardiomyocytes activate HIF-1, leading to the release of angiogenic factors including VEGF. VEGF activates VEGFRs on the surface of endothelial cells (EC), activating a number of pathways that induce vasodilation (NO and PGI2), EC proliferation and survival (Akt and ERKs), and the further release of proangiogenic factors, all of which lead to angiogenesis in the heart, allowing compensated hypertrophy to occur., Sunitinib and sorafenib inhibit VEGFRs in ECs, potentially blocking angiogenesis and leading to decompensated hypertrophy. Sunitinib, via an off-target effect, may also inhibit various cytoprotective pathways in the heart (e.g. RSK, which would otherwise inhibit pro-apoptotic Bad). Sorafenib, by inhibiting the Raf/ERK pathway, could also induce apoptosis in ECs and cardiomyocytes.
